Organism: Gillisella ampelina (strain ATCC BAA-846 / DSM 112012 / S4) (Agrobacterium vitis)

Sub-pathway: chorismate from D-erythrose 4-phosphate and phosphoenolpyruvate
Step 7 of 7: Chorismate synthase, gene aroC (Avi_1015), UniProt B9JSM6, EC 4.2.3.5
  5-O-(1-carboxyvinyl)-3-phosphoshikimate = chorismate + phosphate [RHEA:21020]
  Cofactors: FMNH2
  Evidence for the pathway: by sequence model

Pathway: chorismate biosynthesis (metabolic intermediate biosynthesis) in Gillisella ampelina (strain ATCC BAA-846 / DSM 112012 / S4) (Agrobacterium vitis).
